Caption: Agonist (e.g., histamine) binds histamine receptors. H1 couple the PLC signaling pathway with a stimulatory effect (+) that triggers intracellular calcium release (↑ Ca2+), H2 couple the AC signaling pathway with a stimulatory effect (+) that induces cAMP increase (↑ cAMP), and H3, H4 couple the AC signaling pathway with an inhibitory effect (-) that induces cAMP decrease (↓ cAMP). H1, but not H2, receptors stimulate cell growth in ovarian cancer cell lines (e.g., SKOV-3 and OVCAR-3 cells). Histamine concentration is higher in samples from ovarian carcinoma patients and antihistamines interfere with the hypersensitivity reactions to chemotherapeutic drugs.
Paper: G Protein-Coupled Receptors (GPCRs)-Mediated Calcium Signaling in Ovarian Cancer: Focus on GPCRs activated by Neurotransmitters and Inflammation-Associated Molecules. Dragoș-Valentin Predescu, et al. Int J Mol Sci. 2019 Nov;20(22):5568. PMC6888001, F7
Pathway figure: Agonist (e.g., histamine) binds histamine receptors
